# Alizarin 2-methyl ether
KEGG compound C10291
Also called: 1-Hydroxy-2-methoxyanthraquinone

Properties
* Formula: C15H10O4
* Exact mass: 254.0579
* Mol weight: 254.24

Classification
* Lipids > PK  Polyketides > PK13 Aromatic polyketides > PK1304 Anthracenes and phenanthrenes
* Phytochemical compounds > Polyketides > Anthraquinones > Anthraquinone type

Cross-references
* CAS: 6003-11-8
* PubChem: 12477
* KNApSAcK: C00002786
* NIKKAJI: J81.128I
